Organism: Homo sapiens

Complexes listed under this subunit:
1. A0A0U5IHY9, [this subunit] [PDB; PDB:9eji]

Subunit: Q08AS3